Glyceroltrilinolate (cpd29863) in ModelSEED biochemistry

Formed in:
- Glycerol + Linoleate <=> 3 H2O + Glyceroltrilinolate (rxn31588)
Consumed in:
- 1.466 Glycerol trioleate + 0.373 glycerol tripalmitate + 1.035 Glyceroltrilinolate + 0.157 Glyceroltrilinoleate + 0.034 Glyceroltripalmitoleate + 0.093 Glyceroltristearate <=> lipids (rxn31596)